wedelolactone + ATP + H2O = wedelolactone 3'-O-phosphate + AMP + phosphate + 2 H(+)
Rhea reaction RHEA:88063

Left side:
- wedelolactone [wedelolactone(1-)]: CHEBI:747551; formula C16H9O7, charge -1
- ATP [ATP(4−)]: CHEBI:30616; formula C10H12N5O13P3, charge -4; SMILES Nc1ncnc2c1ncn2[C@@H]1O[C@H](COP(=O)([O-])OP(=O)([O-])OP(=O)([O-])[O-])[C@@H](O)[C@H]1O
- H2O [water]: CHEBI:15377; formula H2O, charge 0; SMILES O
Right side:
- wedelolactone 3'-O-phosphate [wedelolactone 3'-O-phosphate(3-)]: CHEBI:747555; formula C16H8O10P, charge -3
- AMP [adenosine 5'-monophosphate(2−)]: CHEBI:456215; formula C10H12N5O7P, charge -2; SMILES Nc1ncnc2c1ncn2[C@@H]1O[C@H](COP(=O)([O-])[O-])[C@@H](O)[C@H]1O
- phosphate [hydrogenphosphate]: CHEBI:43474; formula HO4P, charge -2; SMILES O=P([O-])([O-])O
- 2 x H(+) [hydron]: CHEBI:15378; formula H, charge 1; SMILES [H+]
Status: approved, chemically balanced.
Comment: Published in: Hsu, C., Tsai, H.Y., Chen, S.D., Chang, C.F. and Su, N.W. Molecular insights into a promiscuous dikinase catalyzing monophosphorylation of structurally diverse natural polyphenols. ACS Catalysis 15 (2025) 13179–13191. DOI:10.1021/acscatal.5c03147
